Reaction: (Z)-N-(sulfonatooxy)prop-2-enimidothioate = 2-(thiiran-2-yl)acetonitrile + sulfate
Mass and charge balanced.
Compounds:
- (Z)-N-(sulfonatooxy)prop-2-enimidothioate (MNXM14349; chebi:183062), C4H5NO4S2, charge -2, SMILES C=CC/C([S-])=N/OS(=O)(=O)[O-]
- 2-(thiiran-2-yl)acetonitrile (MNXM144798; chebi:183064), C4H5NS, charge 0, SMILES N#CCC1CS1
- sulfate (MNXM58; chebi:16189), O4S, charge -2, SMILES O=S(=O)([O-])[O-]

The same reaction in each source database:
- KEGG: N-(Sulfonatooxy)prop-2-enimidothioate <=> 2-(Thiiran-2-yl)acetonitrile + Sulfate
- MetaCyc: N-(sulfonatooxy)prop-2-enimidothioate => 2-(thiiran-2-yl)acetonitrile + sulfate
- Rhea: (Z)-N-(sulfonatooxy)prop-2-enimidothioate = 2-(thiiran-2-yl)acetonitrile + sulfate
- ModelSEED: 2-propenyl-thiohydroximate-O-sulfate = Sulfate + 2-(thiiran-2-yl)acetonitrile

Names: N-(sulfonatooxy)prop-2-enimidothioate sulfate-lyase; N-(sulfonatooxy)alkenimidothioic acid sulfate-lyase (epithionitrile-forming); N-(sulfonatooxy)prop-2-enimidothioate sulfolyase
EC numbers: 4.8.1.6 (N-(sulfonatooxy)alkenimidothioic acid sulfate-lyase (epithionitrile-forming)); 4.8.1.8 (N-(sulfonatooxy)prop-2-enimidothioate sulfolyase); 4.99.1.M5
Source identifiers: KEGG R13134, MetaCyc RXN-18221, Rhea 69252, ModelSEED rxn41221
MetaNetX MNXR121511
